Reaction: Styrene oxide <-> Phenylacetaldehyde (SABIO-RK)
Pathways: Styrene degradation
KEGG Reaction: R02615